A KEGG ortholog group

Pathways:
- Ubiquitin mediated proteolysis (map04120)

Diseases:
- Neurodevelopmental disorder with defects of ubiquitin-proteasome system (H02715)

Functional classification:
- KEGG Orthology (KO) > Brite Hierarchies > Protein families: genetic information processing > Ubiquitin system
- Enzymes > 2. Transferases > 2.3  Acyltransferases > 2.3.2  Aminoacyltransferases > 2.3.2.26  HECT-type E3 ubiquitin transferase
- Ubiquitin system > Ubiquitin ligases (E3) > HECT type E3

This ortholog is ubiquitin-protein ligase E3 C.
KEGG ortholog K10589
Symbol: UBE3C
EC: 2.3.2.26

Genes in model organisms:
- Homo sapiens (human): UBE3C
- Mus musculus (house mouse): Ube3c
- Drosophila melanogaster (fruit fly): CG3356
- Caenorhabditis elegans (nematode): etc-1
- Saccharomyces cerevisiae (budding yeast): HUL5
- Arabidopsis thaliana (thale cress): UPL6
- Rattus norvegicus (rat): Ube3c
- Danio rerio (zebrafish): ube3c
- Schizosaccharomyces pombe (fission yeast): hul5
- Oryza sativa japonica (Japanese rice): 4337876

References:
- You J and Pickart CM. A HECT domain E3 enzyme assembles novel polyubiquitin chains. J Biol Chem 276:19871-8 (2001) doi:10.1074/jbc.M100034200
- Wang M et al. Molecular determinants of polyubiquitin linkage selection by an HECT ubiquitin ligase. EMBO J 25:1710-9 (2006) doi:10.1038/sj.emboj.7601061
- Fang NN et al. Hul5 HECT ubiquitin ligase plays a major role in the ubiquitylation and turnover of cytosolic misfolded proteins. Nat Cell Biol 13:1344-52 (2011) doi:10.1038/ncb2343
